Pathway figure: BbLP induced changes in BMDMs
Paper: Role of Dual Specificity Phosphatase 1 (DUSP1) in influencing inflammatory pathways in macrophages modulated by Borrelia burgdorferi lipoproteins. Venkatesh Kumaresan, et al. bioRxiv. 2025 Jul 09;17(NA). PMC11601599, F15
Text mining of the figure suggests these Homo sapiens genes: CCL5, IL1B, TLR2, TLR1, MYD88, CXCL1, CXCL2, NLRP3, TRAF6, DUSP1, ISG15, RSAD2, GBP2, BAX, CMPK2, SOD2, GBP5, IFIT1, IFIT2
Text mining of the figure suggests these Mus musculus genes: Ccl5, Il1b, Tlr2, Tlr1, Myd88, Cxcl1, Cxcl2, Nlrp3, Traf6, Dusp1, Isg15, Rsad2, Gbp2, Bax, Cmpk2, Sod2, Gbp5, Ifit1, Ifit2

Caption: A graphical overview depicting the modulation of BMDMs by BbLP. TLR1/2, bound to MyD88, are shown as the primary receptors for BbLP. IKK and DUSP1 are highlighted as central regulators, marked in green and yellow, respectively, while their inhibitors BAY and BCI are shown in red boxes. Mitochondrial effectors like mitoROS and mtDNA are depicted as stars. Type-I-IFN-regulated genes are listed in yellow boxes. Solid arrows indicate gene regulation pathways, while dotted arrows represent the translocation of proteins into the nucleus. Cytokines such as CXCL1, CXCL2, CCL5, and IL1B are shown as various colored granules in the extracellular space. The previously identified mediators, including JNK, BAX, TRAF6, and mtDNA, which were not experimentally examined in this manuscript, are highlighted in red
